mir196a-1 (ZFIN:ZDB-MIRNAG-041217-14)
GO-CAM causal activity model. Organism: Danio rerio.

Annotated activities:
- mir196a-1 has mRNA regulatory element binding translation repressor activity [PMID 15105502]
- mir196a-1 acts causally upstream of or within miRNA-mediated gene silencing by mRNA destabilization [PMID 15105502]
- mir196a-1 acts causally upstream of or within pectoral fin development [PMID 21787766]
- mir196a-1 acts causally upstream of or within miRNA-mediated gene silencing by inhibition of translation [PMID 15105502]
- mir196a-1 acts causally upstream of or within miRNA-mediated post-transcriptional gene silencing [PMID 21787766]
Other statements:
- mir196a-1 has no recorded location [GO_REF:0000015]